Linoleic Acids, Conjugated
Rattus norvegicus, Comparative Toxicogenomics Database, MeSH D044243

Linoleic Acids, Conjugated results in increased activity of protein:
- Ogdh (PMID 34238125)

Interactions in context:
- [picolinic acid co-treated with Linoleic Acids, Conjugated] results in increased expression of ADIPOQ protein (PMID 17199723)
- Linoleic Acids, Conjugated inhibits the reaction [Acrolein results in decreased activity of OGDH protein] (PMID 34238125)
- Linoleic Acids, Conjugated binds to and results in increased activity of PPARB protein (PMID 16731579)
- Linoleic Acids, Conjugated inhibits the reaction [Acrolein results in decreased activity of SOD2 protein] (PMID 34238125)

Effects on cell and tissue processes:
- Linoleic Acids, Conjugated inhibits the reaction [[Acrolein affects ATP metabolic process] which results in decreased abundance of Adenosine Triphosphate], in Brain, Mitochondria (PMID 34238125)
- Linoleic Acids, Conjugated inhibits the reaction [Acrolein results in decreased cytochrome-c oxidase activity], in Brain, Mitochondria (PMID 34238125)
- Linoleic Acids, Conjugated inhibits the reaction [Acrolein results in decreased glutathione peroxidase activity], in Brain, Mitochondria (PMID 34238125)
- Linoleic Acids, Conjugated inhibits the reaction [Acrolein results in decreased isocitrate dehydrogenase (NADP+) activity], in Brain, Mitochondria (PMID 34238125)
- Linoleic Acids, Conjugated results in increased isocitrate dehydrogenase (NADP+) activity, in Brain, Mitochondria (PMID 34238125)
- Linoleic Acids, Conjugated inhibits the reaction [Acrolein results in decreased NADH dehydrogenase (ubiquinone) activity], in Brain, Mitochondria (PMID 34238125)
- Linoleic Acids, Conjugated inhibits the reaction [Acrolein results in increased protein oxidation], in Brain, Mitochondria (PMID 34238125)
